WBGene00009162
GO-CAM causal activity model. Organism: Caenorhabditis elegans.
Gene products: CELE_F26E4.7

Activities:
1. extracellular matrix structural constituent, enabled by CELE_F26E4.7 [automatically integrated combinatorial: PMID 33543001]